MNXR118898: reaction in the MetaNetX namespace

Reaction: ecdysone 22-phosphate + H(+) + ADP = ATP + ecdysone
Mass and charge balanced.
Compounds:
- ecdysone 22-phosphate (MNXM1094936; chebi:147380), C27H43O9P, charge -2, SMILES C[C@@H]([C@H]1CC[C@@]2(O)C3=CC(=O)[C@@H]4C[C@@H](O)[C@@H](O)C[C@]4(C)[C@H]3CC[C@]12C)[C@@H](CCC(C)(C)O)OP(=O)([O-])[O-]
- H(+) (MNXM1; mnx:PROTON), H, charge 1, SMILES [H+]
- ADP (MNXM40333; chebi:456216), C10H12N5O10P2, charge -3, SMILES NC1=NC=NC2=C1N=CN2[C@@H]1O[C@H](COP(=O)([O-])OP(=O)([O-])[O-])[C@@H](O)[C@H]1O
- ATP (MNXM3; chebi:30616), C10H12N5O13P3, charge -4, SMILES NC1=NC=NC2=C1N=CN2[C@@H]1O[C@H](COP(=O)([O-])OP(=O)([O-])OP(=O)([O-])[O-])[C@@H](O)[C@H]1O
- ecdysone (MNXM727021; chebi:16688), C27H44O6, charge 0, SMILES C[C@H]([C@H](O)CCC(C)(C)O)[C@H]1CC[C@@]2(O)C3=CC(=O)[C@@H]4C[C@@H](O)[C@@H](O)C[C@]4(C)[C@H]3CC[C@]12C
EC numbers: 2.7.1

The same reaction in each source database:
- MetaCyc RXN-14755: ecdysone + ATP => ecdysone 22-phosphate + ADP + H+
- Rhea 67972: ecdysone + ATP = ecdysone 22-phosphate + ADP + H(+)
- ModelSEED rxn41465: ATP + Ecdysone = ADP + H+ + ecdysone 22-phosphate
